4-Bromocatechol (cpd10540) in ModelSEED biochemistry

formula C6H5BrO2, charge 0, mass 189.0; SMILES Oc1ccc(Br)cc1O; InChIKey AQVKHRQMAUJBBP-UHFFFAOYSA-N

Synonyms: 4-bromobenzene-1,2-diol

KEGG C14843; MetaCyc CPD-20608

Formed in:
- 4-Bromophenol-2,3-epoxide <=> 4-Bromocatechol (rxn04879)
- Bromobenzene-3,4-dihydrodiol <=> 2 H+ + 4-Bromocatechol (rxn04881)
Consumed in:
- 4-Bromocatechol <=> 2 H+ + 4-Bromo-1,2-benzoquinone (rxn04880)